SBML model, repository KevinJChen/cellcollective: CD4+ T Cell Differentiation and Plasticity

Publication: PMID 26090929

CD4+ T cells orchestrate the adaptive immune response in vertebrates. While both experimental and modeling work has been conducted to understand the molecular genetic mechanisms involved in CD4+ T cell responses and fate attainment, the dynamic role of intrinsic (produced by CD4+ T lymphocytes) versus extrinsic (produced by other cells) components remains unclear, and the mechanistic and dynamic understanding of the plastic responses of these cells remains incomplete. In this work, we studied a regulatory network for the core transcription factors involved in CD4+ T cell-fate attainment. We first show that this core is not sufficient to recover common CD4+ T phenotypes. We thus postulate a minimal Boolean regulatory network model derived from a larger and more comprehensive network that is based on experimental data. The minimal network integrates transcriptional regulation, signaling pathways and the micro-environment. This network model recovers reported configurations of most of the characterized cell types (Th0, Th1, Th2, Th17, Tfh, Th9, iTreg, and Foxp3-independent T regulatory cells). This transcriptional-signaling regulatory network is robust and recovers mutant configurations that have been reported experimentally. Additionally, this model recovers many of the plasticity patterns documented for different T CD4+ cell types, as summarized in a cell-fate map. We tested the effects of various micro-environments and transient perturbations on such transitions among CD4+ T cell types. Interestingly, most cell-fate transitions were induced by transient activations, with the opposite behavior associated with transient inhibitions. Finally, we used a novel methodology was used to establish that T-bet, TGF-β and suppressors of cytokine signaling proteins are keys to recovering observed CD4+ T cell plastic responses. In conclusion, the observed CD4+ T cell-types and transition patterns emerge from the feedback between the intrinsic or intracellular regulatory core and the micro-environment. We discuss the broader use of this approach for other plastic systems and possible therapeutic interventions.

Compartments: extracellular; cytosol

Species
- IL10e [extracellular]: symbol S_1; fixed. Name: Interleukin-10 - environmental Gene Name: IL10 UNIPROT ID: P22301 Gene ID: 3586
- IL21e [extracellular]: symbol S_2; fixed. Name: Interleukin-21 - environmental Gene Name: IL21 UNIPROT ID: Q9HBE4 Gene ID: 59067
- IL4e [extracellular]: symbol S_4; fixed. Name: Interleukin-4 - environmental Gene Name: IL4 UNIPROT ID: P05112 Gene ID: 3565
- IFNGe [extracellular]: symbol S_6; fixed. Name: Interferon gamma - environmental Gene Name: IFNG UNIPROT ID: P01579 Gene ID: 3458
- IL2e [extracellular]: symbol S_8; fixed. Name: Interleukin-2 - environmental Gene Name: IL2 UNIPROT ID: P60568 Gene ID: 3558
- TGFBe [extracellular]: symbol S_18; fixed. Name: Transforming growth factor beta-1 - environmental Gene Name: TGFB1 UNIPROT ID: P01137 Gene ID: 7040
- GATA3 [cytosol]: symbol S_3; initial 0; levels 0-1. Name: Trans-acting T-cell-specific transcription factor GATA-3 Gene Name: GATA3 UNIPROT ID: P23771 Gene ID: 2625
- IFNG [cytosol]: symbol S_5; initial 0; levels 0-1. Name: Interferon gamma Gene Name: IFNG UNIPROT ID: P01579 Gene ID: 3458
- IL4 [cytosol]: symbol S_7; initial 0; levels 0-1. Name: Interleukin-4 Gene Name: IL4 UNIPROT ID: P05112 Gene ID: 3565
- IL10 [cytosol]: symbol S_9; initial 0; levels 0-1. Name: Interleukin-10 Gene Name: IL10 UNIPROT ID: P22301 Gene ID: 3586
- IL2 [cytosol]: symbol S_10; initial 0; levels 0-1. Name: Interleukin-2 Gene Name: IL2 UNIPROT ID: P60568 Gene ID: 3558
- FOXP3 [cytosol]: symbol S_11; initial 0; levels 0-1. Name: Forkhead box protein P3 Gene Name: FOXP3 UNIPROT ID: Q9BZS1 Gene ID: 50943
- TBET [cytosol]: symbol S_12; initial 0; levels 0-1. Name: T-box transcription factor TBX21 Gene Name: TBX21 UNIPROT ID: Q9UL17 Gene ID: 30009
- BCL6 [cytosol]: symbol S_13; initial 0; levels 0-1. Name: B-cell lymphoma 6 protein Gene Name: BCL6 UNIPROT ID: P41182 Gene ID: 604
- IL21 [cytosol]: symbol S_14; initial 0; levels 0-1. Name: Interleukin-21 Gene Name: IL21 UNIPROT ID: Q9HBE4 Gene ID: 59067
- IL9 [cytosol]: symbol S_15; initial 0; levels 0-1. Name: Interleukin-9 Gene Name: IL9 UNIPROT ID: P15248 Gene ID: 3578
- TGFB [cytosol]: symbol S_16; initial 0; levels 0-1. Name: Transforming growth factor beta-1 Gene Name: TGFB1 UNIPROT ID: P01137 Gene ID: 7040
- RORGT [cytosol]: symbol S_17; initial 0; levels 0-1. Name: Nuclear receptor ROR-gamma Gene Name: RORC UNIPROT ID: P51449 Gene ID: 6097

Logical rules
- GATA3 [cytosol]: level 1 if S_3 = 1 and not (S_16 = 1 or S_5 = 1 or S_13 = 1 or S_14 = 1 or S_12 = 1) or S_7 = 1 and S_10 = 1 and not (S_16 = 1 or S_5 = 1 or S_13 = 1 or S_14 = 1 or S_12 = 1); otherwise 0
   inputs: TGFB [cytosol] (inhibits), IL21 [cytosol] (inhibits), BCL6 [cytosol] (inhibits), TBET [cytosol] (inhibits), GATA3 [cytosol] (activates), IL4 [cytosol] (activates), IL2 [cytosol] (activates), IFNG [cytosol] (inhibits)
   GATA3 activates itself. IL2 is a positive regulator of GATA3 which acts in conjunction with IL4. BCL6, IFNG, IL21, TBET, and TGFB are all inhibitors of GATA3 which express dominance over GATA3 and IL4.
- IFNG [cytosol]: level 1 if S_6 = 1 and not (S_15 = 1 or S_7 = 1 or S_14 = 1 or S_9 = 1) or S_5 = 1 and not (S_15 = 1 or S_13 = 1 or S_7 = 1 or S_14 = 1 or S_16 = 1 or S_3 = 1 or S_9 = 1) or S_12 = 1 and not (S_15 = 1 or S_13 = 1 or S_7 = 1 or S_14 = 1 or S_16 = 1 or S_3 = 1 or S_9 = 1); otherwise 0
   inputs: IL9 [cytosol] (inhibits), IL21 [cytosol] (inhibits), TGFB [cytosol] (inhibits), BCL6 [cytosol] (inhibits), IL10 [cytosol] (inhibits), TBET [cytosol] (activates), GATA3 [cytosol] (inhibits), IFNGe [extracellular] (activates), IL4 [cytosol] (inhibits), IFNG [cytosol] (activates)
   TBET, IFNG, and IFNGe activate IFNG. TGFB, BCL6, and GATA3 are inhibitors of IFNG which express dominance over IFNG and TBET. IL10, IL21, IL4, and IL9 are negative regulators of IFNG which express dominance over IFNG, IFNGe, and TBET.
- IL4 [cytosol]: level 1 if S_4 = 1 and not (S_5 = 1 or S_14 = 1) or S_3 = 1 and (S_7 = 1 or S_10 = 1) and not (S_5 = 1 or S_12 = 1 or S_14 = 1); otherwise 0
   inputs: IL21 [cytosol] (inhibits), TBET [cytosol] (inhibits), GATA3 [cytosol] (activates), IL4 [cytosol] (activates), IL2 [cytosol] (activates), IL4e [extracellular] (activates), IFNG [cytosol] (inhibits)
   IL4e activates IL4. GATA3 is a positive regulator of IL4 which acts in conjunction with either IL2 or IL4. IFNG and IL21 are inhibitors of IL4 which express dominance over IL4e and GATA3. TBET is a negative regulator of IL4 which is dominant over GATA3.
- IL10 [cytosol]: level 1 if S_1 = 1 or S_9 = 1 and (S_16 = 1 or S_14 = 1 or S_3 = 1 or S_5 = 1); otherwise 0
   inputs: TGFB [cytosol] (activates), IL21 [cytosol] (activates), IL10 [cytosol] (activates), GATA3 [cytosol] (activates), IL10e [extracellular] (activates), IFNG [cytosol] (activates)
   IL10 activates itself in conjunction with either GATA3, IFNG, IL21, or TGFB. IL10e also activates IL10.
- IL2 [cytosol]: level 1 if S_8 = 1 and not (S_9 = 1 or S_14 = 1 or S_5 = 1) or S_10 = 1 and not (S_9 = 1 or S_11 = 1 or S_14 = 1 or S_5 = 1); otherwise 0
   inputs: IL21 [cytosol] (inhibits), FOXP3 [cytosol] (inhibits), IL10 [cytosol] (inhibits), IL2e [extracellular] (activates), IL2 [cytosol] (activates), IFNG [cytosol] (inhibits)
   IL2 and IL2e are both positive regulators of IL2. IL21, IL10, and IFNG inhibit IL2 and express dominance over IL2 and IL2e. FOXP3 is a negative regulator of IL2 which also is dominant over IL2.
- FOXP3 [cytosol]: level 1 if S_10 = 1 and (S_16 = 1 or S_11 = 1) and not (S_14 = 1 or S_17 = 1); otherwise 0
   inputs: TGFB [cytosol] (activates), IL21 [cytosol] (inhibits), FOXP3 [cytosol] (activates), RORGT [cytosol] (inhibits), IL2 [cytosol] (activates)
   IL2 activates FOXP3 in conjunction with either FOXP3 or TGFB. IL21 and RORGT inhibit FOXP3 and express dominance over IL2.
- TBET [cytosol]: level 1 if S_5 = 1 and not (S_15 = 1 or S_3 = 1 or S_13 = 1 or S_14 = 1 or S_7 = 1) or S_12 = 1 and not (S_15 = 1 or S_3 = 1 or S_13 = 1 or S_14 = 1 or S_7 = 1); otherwise 0
   inputs: IL9 [cytosol] (inhibits), IL21 [cytosol] (inhibits), BCL6 [cytosol] (inhibits), TBET [cytosol] (activates), GATA3 [cytosol] (inhibits), IL4 [cytosol] (inhibits), IFNG [cytosol] (activates)
   TBET and IFNG activate TBET. BCL6, GATA3, IL21, IL4, and IL9 are inhibitors of TBET which express dominance over IFNG and TBET.
- BCL6 [cytosol]: level 1 if S_14 = 1 and not (S_12 = 1 or S_16 = 1 or S_10 = 1); otherwise 0
   inputs: IL21 [cytosol] (activates), TGFB [cytosol] (inhibits), TBET [cytosol] (inhibits), IL2 [cytosol] (inhibits)
   IL21 activates BCL6. IL2, TBET, and TGFB are negative regulators of BCL6 that express dominance over IL21.
- IL21 [cytosol]: level 1 if S_13 = 1 and not (S_7 = 1 or S_9 = 1 or S_10 = 1 or S_5 = 1 or S_15 = 1) or S_14 = 1 and not (S_7 = 1 or S_9 = 1 or S_10 = 1 or S_5 = 1 or S_15 = 1) or S_2 = 1 and not (S_7 = 1 or S_9 = 1 or S_10 = 1 or S_5 = 1 or S_15 = 1) or S_17 = 1 and not (S_7 = 1 or S_9 = 1 or S_10 = 1 or S_5 = 1 or S_15 = 1); otherwise 0
   inputs: IL21 [cytosol] (activates), IL9 [cytosol] (inhibits), IL21e [extracellular] (activates), IL10 [cytosol] (inhibits), BCL6 [cytosol] (activates), RORGT [cytosol] (activates), IL4 [cytosol] (inhibits), IL2 [cytosol] (inhibits), IFNG [cytosol] (inhibits)
   RORGT, BCL6, IL21, and IL21e are positive regulators of IL21. IL4, IL9, IL2, IL10, and IFNG are negative regulators of IL21 that express dominance over BCL6, RORGT, IL21, and IL21e.
- IL9 [cytosol]: level 1 if S_7 = 1 and (S_9 = 1 and S_10 = 1 or S_16 = 1) and not (S_14 = 1 or S_5 = 1); otherwise 0
   inputs: IL21 [cytosol] (inhibits), TGFB [cytosol] (activates), IL10 [cytosol] (activates), IL4 [cytosol] (activates), IL2 [cytosol] (activates), IFNG [cytosol] (inhibits)
   IL4 activates IL9 in the presence of TGFB, or in conjunction with either IL10 or IL2. IFNG and IL21 are inhibitors of IL9 which express dominance over IL4.
- TGFB [cytosol]: level 1 if S_16 = 1 and not (S_14 = 1) or S_18 = 1 or S_11 = 1 and not (S_14 = 1); otherwise 0
   inputs: TGFB [cytosol] (activates), IL21 [cytosol] (inhibits), FOXP3 [cytosol] (activates), TGFBe [extracellular] (activates)
   FOXP3, TGFB, and TGFBe all activate TGFB. IL21 is a negative regulator of TGFB which expresses dominance over FOXP3 and TGFB.
- RORGT [cytosol]: level 1 if S_14 = 1 and S_16 = 1 and not (S_12 = 1 or S_3 = 1 or S_11 = 1 or S_13 = 1); otherwise 0
   inputs: IL21 [cytosol] (activates), TGFB [cytosol] (activates), FOXP3 [cytosol] (inhibits), BCL6 [cytosol] (inhibits), TBET [cytosol] (inhibits), GATA3 [cytosol] (inhibits)
   IL21 activates RORGT in conjunction with TGFB. BCL6, FOXP3, GATA3, and TBET are inhibitors of RORGT which express dominance over IL21.